RPS6KA3
Type: protein
Organism: Homo sapiens
Identifier: P51812
Protein name: Ribosomal protein S6 kinase alpha-3

Curated causal relations that act on it:
ERK1/2 (protein family: MAPK3, MAPK1) up-regulates RPS6KA3 by phosphorylation at Ser227 (DHEKKAYsFCGTVEY), Thr577 (AENGLLMtPCYTANF).
  Evidence (PMID 10980595; Homo sapiens): We have generated two monoclonal antibodies that recognize two phosphorylated sites, p-ser227 and p-thr577, in the n- and c-terminal kinase domains of rsk2, respectively. phosphorylation and activation of rsk2 by uv light involves the erk pathway
  Evidence (PMID 19282669; Homo sapiens): Erk-activates the rsk family of serine/threonine kinases,rsk1, rsk2, and rsk3.

FYN (Tyrosine-protein kinase Fyn) up-regulates RPS6KA3 by phosphorylation at Tyr529 (TITKTVEyLHAQGVV).
  Evidence (PMID 18156174; Homo sapiens): Epidermal growth factor stimulates rsk2 activation through activation of the mek/erk pathway and src-dependent tyrosine phosphorylation of rsk2 at tyr-529. By mass spectroscopy-based studies, we identified src tyrosine kinase family members src and fyn as upstream kinases of rsk2 tyr-529.

Gbeta (protein family: GNB5, GNB3, GNB1, GNB2, GNB4) up-regulates RPS6KA3 by phosphorylation.
  Evidence (PMID 10980595; Homo sapiens; inferred from 70% family members): We have generated two monoclonal antibodies that recognize two phosphorylated sites, p-ser227 and p-thr577, in the n- and c-terminal kinase domains of rsk2, respectively. phosphorylation and activation of rsk2 by uv light involves the erk pathway

MAPK1 (Mitogen-activated protein kinase 1) up-regulates RPS6KA3 by phosphorylation.
  Evidence (PMID 19282669; Homo sapiens): Erk-activates the rsk family of serine/threonine kinases,rsk1, rsk2, and rsk3.

MAPK3 (Mitogen-activated protein kinase 3) up-regulates RPS6KA3 by phosphorylation at Ser227 (DHEKKAYsFCGTVEY), Thr577 (AENGLLMtPCYTANF).
  Evidence (PMID 10980595; Homo sapiens): We have generated two monoclonal antibodies that recognize two phosphorylated sites, p-ser227 and p-thr577, in the n- and c-terminal kinase domains of rsk2, respectively. phosphorylation and activation of rsk2 by uv light involves the erk pathway
  Evidence (PMID 19282669; Homo sapiens): Erk-activates the rsk family of serine/threonine kinases,rsk1, rsk2, and rsk3.

MAPK7 (Mitogen-activated protein kinase 7) up-regulates the activity of RPS6KA3 by phosphorylation.
  Evidence (PMID 16626623; Homo sapiens): This suggested that ERK5 may directly activate RSKs. In vitro active ERK5 also phosphorylated RSK2 that had been immunoprecipitated from transfected cells using an anti-HA antibody ( Fig. 2 B). Phosphorylation of RSK2 by ERK5 in vitro increased its activity towards GST-S6 as much as 8-fold (Figs. 2 C and E).

PDPK1 (3-phosphoinositide-dependent protein kinase 1) up-regulates RPS6KA3 by phosphorylation at Ser227 (DHEKKAYsFCGTVEY).
  Evidence (PMID 19956600; Homo sapiens): We characterize two monoclonal antibodies raised against phosphorylated forms of the n- and c-terminal domain of rsk2 (p-s227 and p-t577, respectively). Using these two antibodies, we show that stress signals, such as uv light, induce phosphorylation and activation of the three rsks.
  Evidence (PMID 10480933; Homo sapiens): We characterize two monoclonal antibodies raised against phosphorylated forms of the n- and c-terminal domain of rsk2 (p-s227 and p-t577, respectively). Using these two antibodies, we show that stress signals, such as uv light, induce phosphorylation and activation of the three rsks.

SRC (Proto-oncogene tyrosine-protein kinase Src) up-regulates RPS6KA3 by phosphorylation at Tyr529 (TITKTVEyLHAQGVV).
  Evidence (PMID 18156174; Homo sapiens, HEK-293 cell): Together, our findings suggest that src-dependent phosphorylation at tyr-529 facilitates inactive erk binding to rsk2, which might be a general requirement for rsk2 activation by egf through the mek/erk pathway.

SL0101 (chemical) down-regulates RPS6KA3 by chemical inhibition.
  Evidence (Other; Homo sapiens; Selleck)

PPM1D (Protein phosphatase 1D) down-regulates the activity of RPS6KA3 by dephosphorylation at Ser386 (HQLFRGFsFVAITSD), Thr577 (AENGLLMtPCYTANF), Ser369 (TAKTPKDsPGIPPSA), Ser227 (DHEKKAYsFCGTVEY).
  Evidence (PMID 15206906; Mus musculus): RSK2 (p90 ribosomal S6 kinase 2) is activated via the ERK (extracellular-signal-regulated kinase) pathway by phosphorylation on four sites: Ser227 in the activation loop of the N-terminal kinase domain, Ser369 in the linker, Ser386 in the hydrophobic motif and Thr577 in the C-terminal kinase domain of RSK2. In the present study, we demonstrate that RSK2 is associated in vivo with PP2Cdelta (protein phosphatase 2Cdelta). In epidermal growth factorstimulated cells, RSK2 is partially dephosphorylated on all four sites in an Mn2+-dependent manner, leading to reduced protein kinase activity

AKT1 (RAC-alpha serine/threonine-protein kinase) down-regulates the activity of RPS6KA3 by phosphorylation at Ser19 (KMAVESPsDSAENGQ).
  Evidence (PMID 33574926; Homo sapiens, MDA-MB-231 cell): Akt interacts with and phosphorylates RSK2 at S19.

FLT4 (Vascular endothelial growth factor receptor 3) down-regulates RPS6KA3 by phosphorylation at Tyr707 (KGAMAATySALNRNQ).
  Evidence (PMID 12601080; Homo sapiens): Upon truncation of this c-terminal stretch, or mutation of the tyr-707 residue alone, autoinhibition is attenuated, and the kinase becomes constitutively active. Based on these findings we propose that phosphorylation of the tyr-707 represents a novel alternative regulatory mechanism for p90rsk activation.

SRC (Proto-oncogene tyrosine-protein kinase Src) acts, with unknown effect, on RPS6KA3 by phosphorylation at Tyr488 (DVYDDGKyVYVVTEL).
  Evidence (PMID 18156174; Homo sapiens, HEK-293 cell): The results showed that tyr-488 is a major site of src but mutations at tyr-529 or tyr-707 did not significantly decrease src-dependent tyrosine phosphorylation of rsk2 (fig. 4c). However, we have previously characterized the tyr-488 site that is also phosphorylated by fgfr3 (14), and substitution of tyr-488 did not affect rsk2 activation.